One subsystem of iS_1188, a genome-scale metabolic model of Shigella flexneri 2a str. 2457T: 1 reaction and 1 gene.

1. 2-oxo-hept-3-ene-1,7-dioate hydratase, EC 4.2.1.-
   2-Oxohept-3-ene-1,7-dioate + H2O → 2,4-Dihydroxyhept-2-enedioate  (cytosol)
   Genes: hpaH [S4650]
   KEGG R04132; MetaNetX MNXR143260

Subsystem: Tyrosine metabolism